Eosinophil: IL5
Organism: Homo sapiens
SIGNOR pathway: SIGNOR-EosIL5

Interleukin-5 (IL5) is the most important maturation and differentiation factors for eosinohpils in humans and mice. It binds to IL-5 receptor alpha, leading to a signaling cascade that involves AKT1 and ERK. This pathway is important for the regulation of genes involved in proliferation and survival of eosinophils.

Causal relations, from stimulus to outcome:
1. IL5 (Interleukin-5) up-regulates AKT1 (indirect).
  Evidence (PMID 21106848; Homo sapiens): It has been reported that IL-5 family members and selected chemotactic factors can activate the PI3K-Akt pathway in human blood eosinophils
2. IL5 up-regulates IL5RA by binding.
  Evidence (PMID 8567620; in vitro): Single chain and wt il5 also had similar binding affinity for soluble il5 receptor alpha chain, the specificity subunit of the il5 receptor, as measured kinetically with an optical biosensor.
3. AKT (protein family: AKT1, AKT2, AKT3) up-regulates Proliferation (phenotype) (indirect).
  Evidence (PMID 24743741; Homo sapiens): Activation of PDGFRα stimulates proliferation of PDGFRα(+) cells through PI3K-Akt and MEK2-MAPK signaling pathways, and aberrant accumulation of PDGFRα(+) cells was conspicuous in muscles of patients with both genetic and non-genetic muscle diseases.
  Evidence (PMID 16982699; Mus musculus): Protein kinase B (PKB/Akt) is an important modulator of insulin signaling, cell proliferation, and survival. Using small interfering RNA duplexes in nontransformed mammalian cells, we show that only Akt1 is essential for cell proliferation
4. AKT1 (RAC-alpha serine/threonine-protein kinase) up-regulates the activity of AKT1 by phosphorylation at Ser246 (LSRERVFsEDRARFY), Thr72 (TERPRPNtFIIRCLQ).
  Evidence (PMID 16549426; in vitro): Autophosphorylation of Akt on Thr-72 and Ser-246 appeared to require prior phosphorylation of Akt on Thr-308 and Ser-473. Compared with wild-type Akt, Akt/T72A/S246A mutant exhibited markedly reduced basal Akt kinase activity and response to cellular stimulation by insulin-like growth factor-1, and also conferred less cellular resistance to doxorubicin-induced apoptosis.
5. AKT1 up-regulates Proliferation (phenotype) (indirect).
  Evidence (PMID 24743741; Homo sapiens): Activation of PDGFRα stimulates proliferation of PDGFRα(+) cells through PI3K-Akt and MEK2-MAPK signaling pathways, and aberrant accumulation of PDGFRα(+) cells was conspicuous in muscles of patients with both genetic and non-genetic muscle diseases.
6. IL5RA (Interleukin-5 receptor subunit alpha) up-regulates the activity of JAK2 by phosphorylation.
  Evidence (PMID 7602114; Homo sapiens): Jak 2 is physically associated with the IL-5b receptor. The binding of IL-5 to its receptor results in tyrosine phosphorylation and activation of Jak 2 tyrosine kinase within 1 to 3 min.
7. IL5RA up-regulates ERK1/2 (protein family) (indirect).
  Evidence (PMID 21106848; Homo sapiens): Human blood eosinophils exhibit a hyperactive phenotype in response to chemotactic factors after cell priming with IL-5 family cytokines. Earlier work has identified ERK1/2 as molecular markers for IL-5 priming
8. JAK2 (Tyrosine-protein kinase JAK2) up-regulates JAK2 by phosphorylation at Tyr868 (GSVEMCRyDPLQDNT), Tyr221 (IRAKIQDyHILTRKR), Tyr966 (QICKGMEyLGTKRYI).
  Evidence (PMID 20304997; Homo sapiens, HEK-293 cell): Tyrosines 868, 966, and 972 in the kinase domain of jak2 are autophosphorylated and required for maximal jak2 kinase activity
  Evidence (PMID 15143187; Homo sapiens, HEK-293 cell): Autophosphorylation of jak2 on tyrosines 221 and 570 regulates its activity with phosphorylation of tyrosine 221 increasing kinase activity
9. JAK2 up-regulates the activity of JAK2 by phosphorylation at Tyr221 (IRAKIQDyHILTRKR), Tyr637 (KFGSLDTyLKKNKNC), Tyr1007 (VLPQDKEyYKVKEPG), Tyr201 (DQTPLAIyNSISYKT), Tyr813 (NSLFTPDyELLTEND), Tyr972 (EYLGTKRyIHRDLAT).
  Evidence (PMID 15143187; Homo sapiens, HEK-293 cell): JAK2 is autophosphorylated on tyrosines 221 and 1007. tyrosines 221 and 570 in JAK2 may serve as regulatory sites in JAK2, with phosphorylation of tyrosine 221 increasing kinase activity and phosphorylation of tyrosine 570 decreasing kinase activity
  Evidence (PMID 19364823; Homo sapiens, HEK-293 cell; 16705160:The effect of Ser523 on Jak2 function was independent of Tyr570-mediated inhibition.): Analysis of in vitro autophosphorylated jak2while cytokine receptor stimulation mediates the phosphorylation of both tyr317 and tyr637, these residues oppositely regulate jak2-dependent signaling: the mutation of tyr317 enhances jak2 function, suggesting a role for the phosphorylation of tyr317 in the inhibition of jak2. Conversely, mutation of tyr637 reduces jak2 signaling, suggesting a role for the phosphorylation of this residue in the activation of jak2.
  Evidence (PMID 9111318; in vitro): Multiple autophosphorylation sites on Jak2, including Y1007 and Y1008. Activation of Jak2 catalytic activity requires phosphorylation of Y1007 in the kinase activation loop.
  Evidence (PMID 17027227; Chlorocebus aethiops, COS-7 cell): Site of Jak2 tyrosine autophosphorylation; namely, tyrosine 201. Jak2 tyrosine residue 201 was the principal mediator of SHP-2 binding as conversion of this tyrosine residue to phenylalanine abolished this interaction
  Evidence (PMID 15121872; Homo sapiens, HEK-293 cell; 16705160:The effect of Ser523 on Jak2 function was independent of Tyr570-mediated inhibition.): Tyrosine 813 is a site of jak2 autophosphorylation critical for activation of jak2 by sh2-b betawe show that phosphorylation of tyrosine 813 is required for the sh2 domain-containing adapter protein sh2-b beta to bind jak2 and to enhance the activity of jak2 and stat5b.
  Evidence (PMID 20304997; Homo sapiens, HEK-293 cell): Tyrosines 868, 966, and 972 in the kinase domain of jak2 are autophosphorylated and required for maximal jak2 kinase activity
10. JAK2 down-regulates the activity of JAK2 by phosphorylation at Tyr570 (VRREVGDyGQLHETE), Ser523 (GVSDVPTsPTLQRPT).
  Evidence (PMID 15143187; Homo sapiens, HEK-293 cell): JAK2 is autophosphorylated on tyrosines 221 and 1007. tyrosines 221 and 570 in JAK2 may serve as regulatory sites in JAK2, with phosphorylation of tyrosine 221 increasing kinase activity and phosphorylation of tyrosine 570 decreasing kinase activity
  Evidence (PMID 21841788; Homo sapiens): The jak2 jh2 domain functions as a negative regulator and is presumed to be a catalytically inactive pseudokinase, but the mechanism(s) for its inhibition of jak2 remains unknown. Here we show that jh2 is a dual-specificity protein kinase that phosphorylates two negative regulatory sites in jak2: ser523 and tyr570.
11. JAK2 acts, with unknown effect, on JAK2 by phosphorylation at Tyr1007 (VLPQDKEyYKVKEPG).
  Evidence (PMID 9111318; in vitro): Within the Jak2 kinase domain, there is a region that has considerable sequence homology to the regulatory region of the insulin receptor and contains two tyrosines, Y1007 and Y1008, that are potential regulatory sites. Y1007 and Y1008 are sites of trans- or autophosphorylation in vivo and in in vitro kinase reactions. Mutation of Y1007, or both Y1007 and Y1008, to phenylalanine essentially eliminated kinase activity, whereas mutation of Y1008 to phenylalanine had no detectable effect on kinase activity
12. JAK2 down-regulates JAK2 by phosphorylation at Tyr317 (TEQDLQLyCDFPNII).
  Evidence (PMID 19364823; Homo sapiens, HEK-293 cell; 16705160:the phosphorylation of Jak2 on Ser523 inhibits Jak2 activity and represents a novel mechanism for the regulation of Jak2-dependent cytokine signaling.): Analysis of in vitro autophosphorylated jak2while cytokine receptor stimulation mediates the phosphorylation of both tyr317 and tyr637, these residues oppositely regulate jak2-dependent signaling: the mutation of tyr317 enhances jak2 function, suggesting a role for the phosphorylation of tyr317 in the inhibition of jak2. Conversely, mutation of tyr637 reduces jak2 signaling, suggesting a role for the phosphorylation of this residue in the activation of jak2.
13. JAK2 up-regulates the activity of STAT5A by phosphorylation.
  Evidence (PMID 9575217; Homo sapiens, macrophage): Jak2 kinase induces tyrosine phosphorylation, dimerization, nuclear translocation, and dna binding of a concomitantly expressed stat5 protein
14. JAK2 up-regulates STAT5A by phosphorylation at Tyr694 (LAKAVDGyVKPQIKQ).
  Evidence (PMID 9575217; Saccharomyces cerevisiae): Our mutational analysis suggests that the Stat5 SH2 domain is essential for the interaction with Jak2 and that the kinase domain of Jak2 is sufficient for Jak2-Stat5 interaction. Therefore, the Jak kinase domain may be all that is needed to cause Stat phosphorylation in situations where receptor docking is dispensable. [...] Most obviously, mutation of Tyr694 (Stat5a) or Tyr699 (Stat5b) to phenylalanine abolishes phosphorylation
15. ERK1/2 (protein family: MAPK3, MAPK1) up-regulates Proliferation (phenotype) (indirect).
  Evidence (PMID 11602185; Homo sapiens, monocyte, skeletal muscle): The GM-CSF promoted cell survival and proliferation correlated with MEK-1 dependent ERK1/2, Elk-1 and CREB phosphorylation and Egr-1, c-Fos expression as well as with increased STAT-5, AP-1, c-Myb and NF-kappaB DNA-binding.
  Evidence (PMID 24743741; Homo sapiens): Activation of PDGFRα stimulates proliferation of PDGFRα(+) cells through PI3K-Akt and MEK2-MAPK signaling pathways, and aberrant accumulation of PDGFRα(+) cells was conspicuous in muscles of patients with both genetic and non-genetic muscle diseases.
  Evidence (PMID 20219869; Mus musculus): Furthermore, stimulation of myoblasts with CCL2, CCL3, or CCL4 was sufficient to induce phosphorylation and activation of ERK1/2. This outcome may be functionally important because ERK1/2 activation is a component of the pathway through which many mitogenic growth factors can stimulate cell proliferation.
  Evidence (PMID 19819937; Homo sapiens): In addition to the JAK2–STAT5 pathway, the Ras GTPase–extracellular signal-regulated kinase (Ras–ERK) pathway has also been implicated in signaling of IL-5 and is important for IL-5-dependent cell survival, proliferation and differentiation of eosinophils.
  Evidence (PMID 20219869; Homo sapiens, skeletal muscle): ERK1/2 activation is a component of the pathway through which many mitogenic growth factors can stimulate cell proliferation
16. ERK1/2 (protein family) down-regulates JAK2 by phosphorylation at Ser523 (GVSDVPTsPTLQRPT).
  Evidence (PMID 16705159; Chlorocebus aethiops, COS cell; 16705160:the phosphorylation of Jak2 on Ser523 inhibits Jak2 activity and represents a novel mechanism for the regulation of Jak2-dependent cytokine signaling.): We hypothesize that phosphorylation of ser523 in jak2 by erks 1 and/or 2 or other as-yet-unidentified kinases acts in a negative feedback manner
17. ERK1/2 (protein family) up-regulates STAT5A by phosphorylation.
  Evidence (PMID 10194762; Homo sapiens, ovary; inferred from 70% family members): Serine 780 is the only substrate in full-length stat5a for active erk
18. ERK1/2 (protein family) up-regulates Differentiation (phenotype) (indirect).
  Evidence (PMID 19819937; Homo sapiens): In addition to the JAK2–STAT5 pathway, the Ras GTPase–extracellular signal-regulated kinase (Ras–ERK) pathway has also been implicated in signaling of IL-5 and is important for IL-5-dependent cell survival, proliferation and differentiation of eosinophils.
19. STAT5A (Signal transducer and activator of transcription 5A) up-regulates Proliferation (phenotype) (indirect).
  Evidence (PMID 20535135; Homo sapiens, mast cell): Specifically, SCF-induced activation of JAK2 in human mast cells has been shown to activate STAT5 and STAT6. STAT5 contributes to mast cell homeostasis, by mediating proliferation, survival, and mediator release.
  Evidence (PMID 15353555; Homo sapiens, culture condition:CD34+ cell): Here we report that a persistent activation of STAT5A in human CD34+ cells results in enhanced self-renewal. STAT5A drives the expression of a number of proto-oncogenes and cytokines in human CD34+ cells, as well as a number of erythroid-specific genes, favoring erythroid over myeloid differentiation and providing a long-term proliferative advantage for erythroid progenitors.
  Evidence (PMID 10072077; Homo sapiens): Here, we demonstrate that, while lymphoid development is normal, Stat5a/b mutant peripheral T cells are profoundly deficient in proliferation and fail to undergo cell cycle progression or to express genes controlling cell cycle progression

Genes: AKT1, AKT2, AKT3, IL5, IL5RA, JAK2, MAPK1, MAPK3, STAT5A